# Adenosine 5'-phosphate disodium
KEGG compound C18344

## Properties
- Formula: C10H12N5O7P. 2Na
- Exact mass: 391.027
- Mol weight: 391.1849

## Cross-references
- CAS: 4578-31-8
- PubChem: 124489018
- ChEBI: 81690
